Kinetic measurements of one enzymatic reaction
Delphinium grandiflorum: cyanidin 3-O-glucoside 7-O-glucosyltransferase (acyl-glucose) (EC 2.4.1.300).
  - forward direction; recombinant; pH 6, 30 °C; concentration(1-O-Vanilloyl-beta-D-glucose) 2e-05 to 0.0005 M, kcat/Km(1-O-Vanilloyl-beta-D-glucose) 27 M^-1 s^-1, concentration(unknown compound) 0.00484 to 0.0061 mg/ml, kcat 0.019 ± 0.001 s^-1, Km(1-O-Vanilloyl-beta-D-glucose) 0.0007318 ± 4.65e-05 M
Dianthus caryophyllus: cyanidin 3-O-glucoside 5-O-glucosyltransferase (acyl-glucose) (EC 2.4.1.299).
  - forward direction; recombinant; pH 6, 30 °C; concentration(1-O-Vanilloyl-beta-D-glucose) 2e-05 to 0.0005 M, kcat 0.023 ± 0.001 s^-1, Km(1-O-Vanilloyl-beta-D-glucose) 0.0001803 ± 3.37e-05 M, kcat/Km(1-O-Vanilloyl-beta-D-glucose) 130 M^-1 s^-1, concentration(unknown compound) 0.00484 to 0.0061 mg/ml
Also curated for: Dianthus caryophyllus EC 2.4.1.299 cyanidin 3-O-glucoside 5-O-glucosyltransferase (acyl-glucose) (PMID 20971893); Delphinium grandiflorum EC 2.4.1.300 cyanidin 3-O-glucoside 7-O-glucosyltransferase (acyl-glucose) (PMID 20971893).

Reaction: H2O + 1-O-Vanilloyl-beta-D-glucose <-> Glucose + Vanillate (SABIO-RK)
MetaNetX Reaction: MNXR172259